# C1y-C4a:N1x+S2a+*-*+*+O4a:C1x-C1b; N1x-N1a:C1y-*:P1a-P1a
KEGG reaction class RC02243 (atom-type changes at the reaction centre, the different atoms and the matched atoms)

[Substrate-product pairs]
  Aldophosphamide / 4-Glutathionyl cyclophosphamide

[Reactions]
  Aldophosphamide + Glutathione <=> 4-Glutathionyl cyclophosphamide + H2O (R08280)

[Pathways]
  Drug metabolism - cytochrome P450 (rn00982)

[Orthologs]
  glutathione S-transferase [EC:2.5.1.18] (K00799)
  prostaglandin-H2 D-isomerase / glutathione transferase [EC:5.3.99.2 2.5.1.18] (K04097)
  glutathione S-transferase kappa 1 [EC:2.5.1.18] (K13299)
  glutathione S-transferase P [EC:2.5.1.18] (K23790)
